UDP-MurNAc (cpd00773) in ModelSEED biochemistry

formula C20H28N3O19P2, charge -3, mass 676.0; SMILES CC(=O)N[C@H]1[C@@H](OP(=O)([O-])OP(=O)([O-])OC[C@H]2O[C@@H](n3ccc(=O)[nH]c3=O)[C@H](O)[C@@H]2O)O[C@H](CO)[C@@H](O)[C@@H]1O[C@H](C)C(=O)[O-]; InChIKey NQBRVZNDBBMBLJ-MQTLHLSBSA-K

Synonyms: -O-[(1R)-1-carboxyethyl]-2-acetoxy-2-deoxy-D-glucopyranose; UDP-N-acetyl-D-muramate; UDP-N-acetylmuramic acid; UDP-N-acetylmuramoyl; UDP-N-acetyl-alpha-D-muramate; UDP-N-acetylmuramate; uridine 5'-(3-{2-acetylamino-3-O-[(R)-1-carboxylatoethyl]-2-deoxy-alpha-D-glucopyranosyl} diphosphate); uridine diphosphate N-acetylmuramic acid

KEGG C01050; MetaCyc UDP-N-ACETYLMURAMATE; ChEBI 70757; BiGG uamr

Formed in:
- NADH + H+ + UDP-N-acetylglucosamine enolpyruvate => NAD + UDP-MurNAc (rxn02284, EC 1.1.1.158, 1.3.1.98)
- NADPH + H+ + UDP-N-acetylglucosamine enolpyruvate => NADP + UDP-MurNAc (rxn02285, EC 1.1.1.158, 1.3.1.98)
- UDP + H+ + N-acetylmuramic acid-1-phosphate <=> Phosphate + UDP-MurNAc (rxn45052, EC 2.7.7.99)
Consumed in:
- ATP + L-Alanine + UDP-MurNAc <=> ADP + Phosphate + H+ + UDP-N-acetylmuramoyl-L-alanine (rxn02286, EC 6.3.2.8)
- ATP + UDP-MurNAc + L-alanine-D-glutamate-meso-2,6-diaminoheptanedioate <=> ADP + Phosphate + H+ + UDP-N-acetylmuramoyl-L-alanyl-D-gamma-glutamyl-meso-2-6-diaminopimelate (rxn09358)
- ATP + UDP-MurNAc + L-alanine-D-glutamate-meso-2,6-diaminoheptanedioate-D-alanine <=> ADP + Phosphate + H+ + UDP-N-acetylmuramoyl-L-alanyl-D-gamma-glutamyl-meso-2,6-diaminopimelate-D-alanine (rxn09360)
- NADPH + O2 + H+ + UDP-MurNAc <=> H2O + NADP + UDP-N-glycolylmuramate (rxn10761)
- ATP + L-Alanine + UDP-MurNAc => H2O + ADP + Phosphate + UDP-N-acetylmuramoyl-L-alanine (rxn11251)
- ATP + UDP-MurNAc + L-Ala-D-Glu-meso-A2pm <=> ADP + Phosphate + H+ + UDP-N-acetylmuramoyl-L-alanyl-D-gamma-glutamyl-meso-2-6-diaminopimelate (rxn26012, EC 6.3.2.-)
- ATP + UDP-MurNAc + L-Ala-gamma-D-Glu-Dap <=> ADP + Phosphate + H+ + UDP-N-acetylmuramoyl-L-alanyl-D-gamma-glutamyl-meso-2-6-diaminopimelate (rxn41830, EC 6.3.2.45)
- ATP + UDP-MurNAc + L-Ala-gamma-D-Glu-DAP-D-Ala <=> ADP + Phosphate + H+ + UDP-N-acetylmuramoyl-L-Ala-D-gamma-Glu-6-carboxy-L-Lys-D-Ala (rxn42183)
- ATP + UDP-MurNAc + L-alanyl-gamma-D-glutamyl-meso-diaminoheptanedioate <=> ADP + Phosphate + H+ + UDP-N-acetylmuramoyl-L-alanyl-D-gamma-glutamyl-meso-2-6-diaminopimelate (rxn49893)